methanol oxidation to formaldehyde I

Source: MetaCyc pathway diagram

Identifier: PWY-6966

Processes:
1. 2 an oxidized cytochrome cL + MeOH => 2 a reduced cytochrome cL + formaldehyde + 2 H+
   catalysed by: cytochrome c-dependent methanol dehydrogenase (MxaF, MxaI); MDH (MxaF, MxaI); MDH (MxaF, MoxI) (needs or is activated by Ca2+ [outer membrane-bounded periplasmic space], pyrroloquinoline quinone [outer membrane-bounded periplasmic space])
